SMAP2 (small ArfGAP2)
Signalling relations curated in SPIKE. Organism: Homo sapiens.

- Upstream: MYC inhibits (-) SMAP2 by transcription regulation. MYC putative target genes [Zeller 2006, PMID 17093053]